5-PP-InsP5
KEGG compound C11526
Also called: 5-Diphosphoinositol pentakisphosphate; 1D-myo-Inositol 5-diphosphate pentakisphosphate; 1D-myo-Inositol 5-diphosphate 1,2,3,4,6-pentakisphosphate

[Properties]
Formula: C6H19O27P7
Exact mass: 739.8277
Mol weight: 740.02

[Reactions]
5-PP-InsP5 + H2O <=> Phytic acid + Orthophosphate (R05779, EC 3.6.1.52)
ATP + 5-PP-InsP5 <=> ADP + 1D-myo-Inositol 1,5-bis(diphosphate) 2,3,4,6-tetrakisphosphate (R08964, EC 2.7.4.24)
ATP + Phytic acid <=> ADP + 5-PP-InsP5 (R09087, EC 2.7.4.21)

[Pathways]
Inositol phosphate metabolism (map00562)
Metabolic pathways (map01100)
Phosphatidylinositol signaling system (map04070)

[Cross-references]
PubChem: 13694
ChEBI: 30164
PDB-CCD: I7P[PDBj]
J-GLOBAL: J2.774.881C
